One subsystem of Published model iRS1563, a genome-scale metabolic model of Zea mays: 3 reactions and 4 genes.
The model file names no subsystems; reactions are grouped by the subsystem or pathway that their identifiers have in BiGG, VMH, KEGG or MetaCyc, so a group may be only a fragment of its pathway.

1. S-Adenosyl-L-methionine:3,5,7,3',4'-pentahydroxyfavone", '3-O-methyltransferase
   S-Adenosyl-L-methionine + Quercetin => S-Adenosyl-L-homocysteine + H+ + 3',4',5,7-Tetrahydroxy-3-methoxyflavone  (cytoplasm)
   Genes: LOC103643980

2. UDPglucose:flavonol 3-O-D-glucosyltransferase
   UDP-glucose + Quercetin => UDP + H+ + Quercetin 3-O-glucoside  (cytoplasm)
   Genes: LOC103630362 or LOC103630362

3. UDPglucose:flavonol 3-O-D-glucosyltransferase
   UDP-glucose + Kaempferol => UDP + H+ + Astragalin  (cytoplasm)
   Genes: LOC542554 and LOC541866

Subsystem: Flavone and flavonol biosynthesis